glycogens (Homo sapiens): relations recorded in HumanCyc
The pairs below are inferred automatically from reactions and complexes. Any citations are for those, not for the pair itself.

glycogens is used to produce alpha-D-Glcp-(1->4)-alpha-D-Glcp-(1->4)-alpha-D-Glcp-(1->4)-D-Glcp.